DDIT4
Type: protein
Organism: Homo sapiens
Identifier: Q9NX09
Protein name: DNA damage-inducible transcript 4 protein

Curated causal relations that act on it:
TXNIP (Thioredoxin-interacting protein) stabilizes DDIT4 by binding.
  Evidence (PMID 21460850; Homo sapiens): In the present study, we identify TXNIP that inhibits mTOR activity by binding to and stabilizing Redd1 protein.

ATF4 (Cyclic AMP-dependent transcription factor ATF-4) increases the expression of DDIT4 by transcriptional regulation (indirect).
  Evidence (PMID 19439225; Homo sapiens): We additionally identified Redd1 as a downstream effector of C/EBP-beta stimulated by ATF4 activated under the stress conditions examined. RNA interference studies provided further evidence of the requirement of C/EBP-beta for Redd1 expression. We conclude that the Redd1 gene is transactivated by the ATF4 and C/EBP family of transcription factors, leading to mTOR inhibition in response to oxidative and ER stress.

GSK3B (Glycogen synthase kinase-3 beta) destabilizes DDIT4 by phosphorylation at Thr23 (SPSSLPRtPTPDRPP), Thr25 (SSLPRTPtPDRPPRS).
  Evidence (PMID 23717519; Homo sapiens): It has been reported that GSK3beta phosphorylates REDD1 at residues Thr23 and Thr25, resulting in REDD1 recruitment to the Cullin 4a-beta-Trcp E3 ligase complex.

PRKN (E3 ubiquitin-protein ligase parkin) destabilizes DDIT4 by ubiquitination.
  Evidence (PMID 25101677; Homo sapiens): In conclusion, our work in cellular and animal models and in human samples strongly indicates that RTP801 is a substrate of parkin and that RTP801 elevation due to parkin loss of function in both AR-JP and sporadic Parkinson's disease may contribute to neurodegeneration. We showed that parkin poly-ubiquitinates RTP801, both in vitro and in vivo.